# TPST2
Organism: Homo sapiens
Identifier: O60704
Protein name: Protein-tyrosine sulfotransferase 2

Regulation collected from pathway and interaction resources:
AR (Androgen receptor) regulates transcription of TPST2 [HTRIdb; PMID 20610535]
hsa-miR-124-3p targets the mRNA of TPST2 [miRTarBase; PMID 34007334]

Intercellular roles and location: intracellular, transmembrane